paf-1, Protein PAF-1 (Caenorhabditis elegans)
=============================================

Lipid-related gene in the LIPID MAPS Proteome Database (LMP007915). Gene ID 172120. UniProt G5EGT1.

Synonyms: CELE_W03G9.6
GO function: 1-alkyl-2-acetylglycerophosphocholine esterase activity (IDA)
GO process: lipid catabolic process (IEA)
Domains: Alpha/Beta hydrolase fold; Platelet-activating factor acetylhydrolase; Platelet-activating factor acetylhydrolase, eucaryote